superpathway of L-citrulline metabolism

Organisms with evidence: Arabidopsis thaliana col, Homo sapiens
Source: MetaCyc
The source copy stores no step order; order and directions below are inferred from shared metabolites.

Reaction steps:
1. an electron-transfer quinone [out] + L-proline => an electron-transfer quinol [out] + H+ + (S)-1-pyrroline-5-carboxylate (EC 1.5.5.2; RXN-14903)
   enzyme: proline dehydrogenase [Arabidopsis thaliana], encoded by POX2 (At5g38710), POX1 (At3g30775); cofactors: FAD; located in mitochondrion
   enzyme: proline dehydrogenase [Homo sapiens], encoded by PRODH (O43272); cofactors: FAD; located in mitochondrial inner membrane
   enzyme: proline dehydrogenase [Saccharomyces cerevisiae], encoded by put1 (YLR142W)
2. H+ + H2O + (S)-1-pyrroline-5-carboxylate <=> L-glutamate-5-semialdehyde (SPONTPRO-RXN; spontaneous)
3. L-glutamate + ATP => γ-L-glutamyl 5-phosphate + ADP (EC 2.7.2.11; GLUTKIN-RXN)
   enzyme: glutamate 5-kinase [Escherichia coli], encoded by proB (b0242); cofactors: Mg2+; inhibited by ADP (competitive), L-proline (allosteric); located in cytosol
   enzyme: γ-glutamyl kinase [Homo sapiens], encoded by ALDH18A1 (P54886); located in mitochondrion
   enzyme: glutamate 5-kinase, gene not recorded (protein δ1-pyrroline-5-carboxylate synthetase); inhibited by ADP (competitive), L-proline (competitive)
   enzyme: glutamate 5-kinase [Arabidopsis thaliana], encoded by P5CS1 (At2g39800)
   enzyme: glutamate 5-kinase [Vigna aconitifolia], encoded by P5CS
4. γ-L-glutamyl 5-phosphate + NADPH + H+ => L-glutamate-5-semialdehyde + phosphate + NADP+ (EC 1.2.1.41; GLUTSEMIALDEHYDROG-RXN)
   enzyme: glutamate-5-semialdehyde dehydrogenase [Arabidopsis thaliana], encoded by P5CS1 (At2g39800)
   enzyme: γ-glutamyl phosphate reductase [Homo sapiens], encoded by ALDH18A1 (P54886); located in mitochondrion
   enzyme: glutamate-5-semialdehyde dehydrogenase, gene not recorded (protein δ1-pyrroline-5-carboxylate synthetase); inhibited by L-proline (competitive), ADP (competitive)
   enzyme: glutamate-5-semialdehyde dehydrogenase [Escherichia coli], encoded by proA (b0243); inhibited by Cu2+, p-chloromercuribenzoate, Ni2+, 3-(phosphonoacetylamido)-L-alanine (competitive); located in cytosol
   enzyme: glutamate-5-semialdehyde dehydrogenase [Vigna aconitifolia], encoded by P5CS
5. L-glutamate + L-glutamate-5-semialdehyde <=> L-ornithine + 2-oxoglutarate (EC 2.6.1.13; ORNITHINE-GLU-AMINOTRANSFERASE-RXN)
   enzyme: ornithine aminotransferase [Homo sapiens], encoded by OAT (P04181); cofactors: pyridoxal 5'-phosphate; located in mitochondrial lumen
   enzyme: ornithine aminotransferase [Pseudomonas aeruginosa], encoded by aruC (PA0895); inhibited by N2-acetyl-L-Lysine (competitive), cadaverine, N-acetyl-L-ornithine (competitive), putrescine, L-2,4-diaminobutanoate
   enzyme: ornithine δ-aminotransferase [Pinus sylvestris], encoded by δOAT (Q1RPP3)
   enzyme: ornithine-δ-aminotransferase [Arabidopsis thaliana], encoded by δ-OAT (At5g46180); located in mitochondrion
   enzyme: ornithine aminotransferase [Saccharomyces cerevisiae], encoded by CAR2 (YLR438W); located in cytosol
   enzyme: Ornithine--oxo-glutarate aminotransferase [Bacillus subtilis], encoded by rocD
   enzyme: Ornithine--oxo-glutarate aminotransferase [Vigna aconitifolia], encoded by OAT
   follows step 2
6. 2 ATP + hydrogencarbonate + ammonium => 2 ADP + phosphate + carbamoyl phosphate + 2 H+ (EC 6.3.4.16; RXN-13202)
   enzyme: ammonia-dependent carbamoyl-phosphate synthase [Homo sapiens], encoded by CPS1 (P31327); activated by Mg2+ (allosteric), N-acetyl-L-glutamate (allosteric); located in mitochondrial lumen
7. L-ornithine + carbamoyl phosphate <=> H+ + L-citrulline + phosphate (EC 2.1.3.3; ORNCARBAMTRANSFER-RXN)
   enzyme: ornithine carbamoyltransferase [Arabidopsis thaliana], encoded by OTC (At1g75330)
   enzyme: ornithine carbamoyltransferase [Homo sapiens], encoded by OTC (P00480); activated by 2-mercaptoethanol; inhibited by Zn2+, L-norvaline (competitive), L-dithiothreitol; located in cytoplasm, mitochondrial lumen, mitochondrion
   enzyme: L-ornithine carbamoyltransferase [Sulfolobus acidocaldarius], encoded by argF (Saci_1408)
   enzyme: ornithine carbamoyltransferase, catabolic [Halobacterium salinarum], encoded by arcB (VNG_6315G); activated by L-arginine; inhibited by GTP, phosphate, AMP, ADP, ATP, CTP, UTP; located in cytosol
   enzyme: ornithine carbamoyltransferase, gene not recorded
   enzyme: ornithine carbamoyltransferase [Escherichia coli], encoded by argI (b4254); inhibited by L-norvaline, a sulfhydryl reagent, Zn2+ (competitive), phosphate, N-δ-(phosphonoacetyl)-L-ornithine; located in cytosol
   enzyme: ornithine carbamoyltransferase, catabolic [Mycoplasma pneumoniae], encoded by arcB (MPN_306); located in cytosol
   enzyme: ornithine carbamoyltransferase [Escherichia coli], encoded by argF (b0273); inhibited by N-δ-(phosphonoacetyl)-L-ornithine, a sulfhydryl reagent, Zn2+ (competitive); located in cytosol
   enzyme: ornithine carbamoyltransferase [Saccharomyces cerevisiae], encoded by ARG3 (YJL088W)
   enzyme: ornithine carbamoyltransferase, catabolic [Bacillus subtilis], encoded by argF; located in cytosol
   follows step 11, 5
8. 2 L-arginine + 3 NADPH + H+ + 4 oxygen => 2 L-citrulline + 2 nitric oxide + 3 NADP+ + 4 H2O (EC 1.14.13.39; NITRIC-OXIDE-SYNTHASE-RXN)
   enzyme: nitric-oxide synthase [Homo sapiens], encoded by NOS3 (P29474); cofactors: heme b, a tetrahydrobiopterin, a thiol, Ca2+; inhibited by L-NG-methylarginine (competitive), N-nitro-L-arginine (competitive)
   enzyme: nitric-oxide synthase [Homo sapiens], encoded by NOS1 (P29475); cofactors: heme b, a tetrahydrobiopterin, a thiol, Ca2+; inhibited by N-nitro-L-arginine (competitive)
   enzyme: nitric oxide synthase, gene not recorded
   enzyme: nitric oxide synthase [Homo sapiens], encoded by NOS2 (P35228); cofactors: heme b, a tetrahydrobiopterin, a thiol, FMN; inhibited by ADT (competitive)
   enzyme: nitric-oxide synthase [Solanum lycopersicum], encoded by NOS
   follows step 10
9. L-aspartate + L-citrulline + ATP => H+ + L-arginino-succinate + diphosphate + AMP (EC 6.3.4.5; ARGSUCCINSYN-RXN)
   enzyme: arginosuccinate synthetase, gene not recorded
   enzyme: argininosuccinate synthase [Homo sapiens], encoded by ASS1 (P00966); activated by Mg2+ (allosteric); located in cytoplasm
   enzyme: argininosuccinate synthase, gene not recorded (protein ArgG)
   enzyme: arginosuccinate synthetase [Bacillus subtilis], encoded by argG
   enzyme: arginosuccinate synthetase [Saccharomyces cerevisiae], encoded by ARG1
   follows step 7
10. L-arginino-succinate <=> L-arginine + fumarate (EC 4.3.2.1; ARGSUCCINLYA-RXN)
   enzyme: argininosuccinase, gene not recorded
   enzyme: argininosuccinate lyase [Homo sapiens], encoded by ASL (P04424); located in cytoplasm
   enzyme: argininosuccinate lyase [Escherichia coli], encoded by argH (b3960); activated by Ni2+, Co2+; inhibited by a sulfhydryl reagent, Zn2+; located in cytosol
   enzyme: argininosuccinate lyase, gene not recorded
   enzyme: argininosuccinate lyase [Bacillus subtilis], encoded by argH
   enzyme: argininosuccinate lyase [Saccharomyces cerevisiae], encoded by ARG4
11. H2O + L-arginine <=> urea + L-ornithine (EC 3.5.3.1; ARGINASE-RXN)
   enzyme: arginase [Solanum lycopersicum], encoded by ARG2 (Q5UNS1), ARG1 (Q5UNS2)
   enzyme: arginase, gene not recorded; cofactors: Mn2+; inhibited by L-ornithine (competitive)
   enzyme: arginase [Saccharomyces cerevisiae], encoded by CAR1 (YPL111W); cofactors: Zn2+, Mn2+
   enzyme: arginase [Homo sapiens], encoded by ARG2 (P78540); cofactors: Mn2+; inhibited by L-citrulline (noncompetitive), L-norvaline (noncompetitive), L-valine (noncompetitive), L-isoleucine (noncompetitive), L-proline (noncompetitive), L-leucine (competitive), boric acid (noncompetitive); located in mitochondrion
   enzyme: arginase [Agrobacterium tumefaciens], encoded by arcA (Atu6018); activated by Mn2+ (allosteric), L-arginine; inhibited by L-ornithine (competitive), agmatine, putrescine
   enzyme: arginase [Homo sapiens], encoded by ARG1 (P05089); activated by L-ornithine (allosteric), Mn2+ (allosteric); inhibited by L-lysine (competitive), D-octopine (noncompetitive), L-canavanine (noncompetitive), L-arginino-succinate (noncompetitive), L-homoarginine (competitive); located in cytoplasm
   enzyme: arginase [Arabidopsis thaliana], encoded by arginase (At4g08900)
   enzyme: arginase [Bacillus subtilis], encoded by rocF
12. L-glutamine + H2O => L-glutamate + ammonia + H+ (EC 3.5.1.38, 3.5.1.2; GLUTAMIN-RXN)
   enzyme: glutaminase [Escherichia coli], encoded by glsA (b0485); inhibited by Mn2+, phosphate, Mg2+, ampicillin (competitive)
   enzyme: glutaminase [Escherichia coli], encoded by glsB (b1524); inhibited by Mn2+, Mg2+, phosphate
   enzyme: glutaminase [Escherichia coli], encoded by asnB (b0674); located in cytosol
   enzyme: glutaminase B, gene not recorded (protein glutaminase B monomer); activated by Ca2+, boric acid, Mg2+, Mn2+, L-glutamate (allosteric), diphosphate, triphosphate, AMP; inhibited by adenosine tetraphosphate, NADPH, L-glutamate (competitive), ADP, ATP, NADP+, boric acid, NADH, NAD+
   enzyme: glutaminase [Rattus norvegicus], encoded by Gls2 (P28492); activated by ammonium
   enzyme: glutaminase, gene not recorded (protein glutaminase A monomer); inhibited by p-hydroxymercuribenzoate, Ag+, N5-methyl-L-glutamine (competitive), Cu2+, Pb2+, Hg2+, L-glutamate (competitive), 6-diazo-5-oxo-L-norleucine (irreversible), γ-glutamyl-ethylamide (competitive)
   enzyme: glutaminase [Homo sapiens], encoded by GLS; located in mitochondrion
   enzyme: glutaminase [Escherichia coli B str. REL606], encoded by ybaS, yneH
   enzyme: glutaminase [Saccharomyces cerevisiae], encoded by SNZ1 (YMR096W), SNO1 (YMR095C)

Genes (45): POX2, PRODH, POX1, put1, proB, ALDH18A1, P5CS1, P5CS, proA, OAT, aruC, δOAT, δ-OAT, CAR2, rocD, CPS1, OTC, argF, arcB, argI, ARG3, NOS3, NOS1, NOS2, NOS, ASS1, argG, ARG1, ASL, argH, ARG4, ARG2, CAR1, arcA, arginase, rocF, glsA, glsB, asnB, Gls2, GLS, ybaS, yneH, SNZ1, SNO1

Identifier: PWY-5004
Pathway class: L-citrulline Biosynthesis
Sub-pathways: L-citrulline biosynthesis; urea cycle; nitric oxide biosynthesis II (mammals)
Expected taxonomic range: Viridiplantae; Metazoa
Key reactions: nitric-oxide synthase; arginosuccinate synthetase; ornithine carbamoyltransferase, catabolic; arginase; ammonia-dependent carbamoyl-phosphate synthase
References: PMID 11728468, 12102508

Summary:
General Background

L-citrulline is a non-standard amino acid that is not normally incorporated into proteins during protein synthesis. The name citrulline was coined in 1930 from Citrullus, the Latin name of the watermelon, from which it was first isolated. Free citrulline is formed mainly by catabolism of amino acids in the small intestine (see L-citrulline biosynthesis), as an intermediate in the conversion of ammonia to urea in the urea cycle, and as a by-product during the production of nitric oxide (see L-citrulline-nitric oxide cycle). In addition, citrulline is also formed by modification of arginine residues in proteins (see protein citrullination).

About This Pathway

Free citrulline metabolism involves three key enzymes: nitric oxide synthase (NOS, EC 1.14.13.39), which catalyzes the production of nitric oxide from arginine, generating citrulline as a by-product, ornithine carbamoyltransferase (OCT, EC 2.1.3.3), which produces citrulline by condensing carbamoyl phosphate and L-ornithine, and argininosuccinate synthase (ASS, EC 6.3.4.5), which converts citrulline into argininosuccinate.

The tissue distribution of these enzymes results in three orthogonal metabolic routes for citrulline in mammals, all of which are depicted in this pathway:

1. In the liver, citrulline is locally synthesized by the combined action of arginase 1, ammonia-dependent carbamoyl-phosphate synthase and ornithine carbamoyltransferase, and metabolized by argininosuccinate synthase and argininosuccinate lyase back to arginine. The main purpose of this cycle is the production of urea, and it is described in greater detail in the pathway urea cycle.

2. In most of the tissues producing NO, citrulline is generated from arginine in a single step by NOS, and then recycled back into arginine via argininosuccinate synthase and argininosuccinate lyase. The main purpose of this cycle is the production of NO, and it is described in greater detail in the pathway L-citrulline-nitric oxide cycle.

3. In the gut citrulline is synthesized from glutamine and other amino acids (such as proline) by the combined action of many enzymes, including glutaminase, kidney isoform, δ-1-pyrroline-5-carboxylate synthase, mitochondrial proline dehydrogenase 1, ornithine aminotransferase and ornithine carbamoyltransferase. Citrulline is then released into the blood, and converted back into arginine in the kidneys by argininosuccinate synthase and argininosuccinate lyase. The main purpose of this pathway is the transport of arginine in the blood, avoiding captation by the liver, and it is described in the pathway L-citrulline biosynthesis.

Citrulline has long been administered in the treatment of inherited urea cycle disorders, and recent studies suggest that it may be used to control the production of NO.

In plants, citrulline has additional roles. It has been shown that in drought-tolerant wild watermelon leaves citrulline functions both as a compatible solute and ahydroxyl radical scavenger [PMID 11728468, 12102508].
